Receptor: IFNGR2
Organism: Homo sapiens
Protein name: Interferon gamma receptor 2

Ligands in cell-cell communication lists:
IFNG (Interferon gamma): listed by CellCall (via LIANA), CellTalkDB, Guide to Pharmacology (via LIANA), HPMR (via LIANA), LRdb, NicheNet v1, NicheNet v2, OmniPath ligrecextra, Pavlicev 2017, Qiao 2014, Ramilowski 2015, connectomeDB2020, iTALK; secreted ligand; literature supported; stimulation; PMID 10811850, 7673114, 7617032, 7514165, 7615558, 20304997, 16467876, 12438563, 8550631, 1396683, 15143187, 12915721, 18591661, 29145629, 10986460, 16237089, 9111318, 18988627, 15530433, 30814731, 8631301, 7510216, 23331499
ADP: listed by MetaLinksDB; metabolite inhibition; score 900
Adenosine triphosphate: listed by MetaLinksDB; metabolite inhibition; score 900